Trinitrotoluene (cpd15097) in ModelSEED biochemistry

formula C7H5N3O6, charge 0, mass 227.0; SMILES Cc1c([N+](=O)[O-])cc([N+](=O)[O-])cc1[N+](=O)[O-]; InChIKey SPSSULHKWOKEEL-UHFFFAOYSA-N

Synonyms: 2,4,6-Trinitrotoluene; 2,4,6-trinitrotoluene; TNT

KEGG C16391; MetaCyc CPD-9138

Consumed in:
- 2 NADPH + 2 H+ + Trinitrotoluene => H2O + 2 NADP + 4-Hydroxylamino-2,6-dinitrotoluene (rxn07804, EC 1.-.-.-)
- 2 NADH + 2 H+ + Trinitrotoluene => H2O + 2 NAD + 4-Hydroxylamino-2,6-dinitrotoluene (rxn07807, EC 1.-.-.-)
- 2 NADH + 2 H+ + Trinitrotoluene => H2O + 2 NAD + 2-Hydroxylamino-4,6-dinitrotoluene (rxn07832, EC 1.-.-.-)
- 2 H+ + Trinitrotoluene => H2O + 2-NO-4,6-dinitrotoluene (rxn25800)
- 2 H+ + Trinitrotoluene => H2O + 4-NO-2,6-dinitrotoluene (rxn25805)
- Trinitrotoluene + Donor-H2 <=> H2O + Acceptor + 4-NO-2,6-dinitrotoluene (rxn43943)
- Trinitrotoluene + Donor-H2 <=> H2O + Acceptor + 2-NO-4,6-dinitrotoluene (rxn47119)
- NADPH + H+ + Trinitrotoluene => H2O + NADP + 4-NO-2,6-dinitrotoluene (rxn60475)